LSM1 (LSM1 homolog, U6 small nuclear RNA associated (S. cerevisiae))
Signalling relations curated in SPIKE. Organism: Homo sapiens.

Interacts with: PSMB5 (Y2H) [PMID 15231747, 17145710]; PSMB8 (Y2H) [PMID 15231747, 17145710]; ASNS (Y2H) [PMID 15231747]; LSM4 (IP) [PMID 16189514]; LSM3 (IP) [PMID 16189514]; LSM5 (IP) [PMID 16189514]; VPS11 (IP) [PMID 15231747, 16189514]; UXT (IP) [PMID 16189514]; UPF2 (Y2H) [PMID 15231747]; LSM6 (IP) [PMID 16189514]; GRHPR (Y2H) [PMID 15231747, 17145710]; LSM2 (IP) [PMID 15231747, 16189514]; EXOSC8 (Y2H) [PMID 15231747, 17145710]; CLIC1 (Y2H) [PMID 14667819, 17145710]; NARS1 (IP) [PMID 16713569]; HSP90AA1 (IP) [PMID 15231747, 16189514]; BCL6 (Y2H) [PMID 17145710]; RRP1B (Y2H) [PMID 15231747, 17145710]; SMN1 (IP) [PMID 16189514]